CD300LF
Organism: Homo sapiens
Identifier: Q8TDQ1
Protein name: CMRF35-like molecule 1

Regulation collected from pathway and interaction resources:
PTPN6 (Tyrosine-protein phosphatase non-receptor type 6) acts on CD300LF [CellTalkDB, Cellinker, HPRD; PMID 15549731, 14662855, 15184070]
FLT1 (Vascular endothelial growth factor receptor 1) acts on CD300LF [Cellinker; PMID 32589946]
FYN (Tyrosine-protein kinase Fyn) activates CD300LF [PhosphoSite, SIGNOR, iPTMnet; PMID 17202342]
PRKCA (Protein kinase C alpha type) acts on CD300LF [PhosphoSite; PMID 32152116]
Signalling regulators without a cited paper, each activates CD300LF: HK1, TAC4 [KEGG]
ESR1 (Estrogen receptor) regulates transcription of CD300LF [HTRIdb; PMID 18414489]
Phosphorylation at Thr221 by PRKCA [PhosphoSite]
Phosphorylation at Tyr236 by FYN [PhosphoSite, SIGNOR; PMID 17202342]
Phosphorylation at Tyr263 by FYN [PhosphoSite, SIGNOR; PMID 17202342]
Binding partners, no direction known: CD300LF [HINT, IntAct; PMID 20959446, 22291008, 29051512]

Intercellular roles and location: adhesion, cell adhesion, cell surface, plasma membrane, plasma membrane transmembrane, receptor, transmembrane, transmembrane predicted